Regulon: MntR regulon
Species: Clostridium acetobutylicum ATCC 824
Database: RegPrecise 3
Biological process: Manganese homeostasis
Effector: Manganese ion, (Mn2+)
Regulator family: DtxR
Regulator locus tag: CAC2616
Regulog: MntR - Clostridia-1
Regulator type: Transcription factor
Regulation mode: repressor
Size: 1 genes in 1 operons
Method: comparative genomics reconstruction; positions are relative to the first gene's start codon

Regulated operons:
Operon mntH
  Site: AAATTTAGTTTAATCTAACTTT at -78 (score 6.2)
  mntH (CAP0063): Manganese transport protein, NRAMP family
